p53 and cancer stem cells
p53 and cancer stem cells. Christophe Ginestier, et al. Cell Cycle. 2012 Jul 15;11(14):2583-2584. PMC3408999, F1

Figure 1. Schematisation of the potential relationship between mevalonate metabolism and cell cycle control in a CSC mutated for p53. The mutant form of p53 acts as a transcription factor that induces the expression of enzymes involved in mevalonate metabolism. The mevalonate pathway activates RHOA, which needs to be geranylgeranylated to translocate to the membrane. Activated RHOA protein is known to regulate P27kip1 by enhancing its degradation and inhibiting its translocation to the nucleus where it controls the cell cycle stages that regulate stem cell fate by allowing equilibrium between self-renewal and committed cell fate decision.

Text mining of the figure suggests these Homo sapiens genes: RHOA, RB1, CDKN1B
